Pathway figure: Schematic of chemical-driven cell fate change and expansion
Paper: Impelling force and current challenges by chemicals in somatic cell reprogramming and expansion beyond hepatocytes. Jian-Yun Ge, et al. World J Stem Cells. 2019 Sep 26;11(9):650-665. PMC6789182, Figure 1

Caption: The schematic of chemical-driven cell fate change and expansion. The transforming growth factor (TGF)-β and GSK3 pathway inhibitors are commonly required in pluripotency reprogramming, direct lineage conversion, and expansion. Additional epigenetic modulators (histone deacetylase inhibitors and/or deoxyribonucleic acid/histone methyltransferase inhibitors) are applied for pluripotency reprogramming, as well as direct lineage conversion, while different lineage commitments require specific signaling modulations. The combination of TGF-β, GSK3, and ROCK pathway inhibitors could induce the direct lineage expansion of endoderm-committed cells such as hepatocytes. The direct expansion of ectoderm and mesoderm-committed cells remains unclear and could not be listed here. *Necessary and/or commonly used compounds.
